Pathway figure: Phosphoproteomic pathway analysis of heat stress induced MET signaling
Paper: Heat stress induced, ligand-independent MET and EGFR signaling in hepatocellular carcinoma. Scott M. Thompson, et al. Int J Hyperthermia. 2018 Sep;34(6):812-823. PMC6175538, F5
Candidate Homo sapiens genes, from OCR of the figure and alias matching: HGF, GRB2, PXN, CDC42, CRKL, STAT3, PAK1, ATF2, ELK1, MT-CO2, UNK
Candidate Mus musculus genes, from OCR of the figure and alias matching: Hgf, ras, Grb2, Pxn, Cdc42, Crkl, Stat3, Pak1, Atf2, mt-Co2, Unk

Caption: The protein interaction network was generated from the Ingenuity Pathway Analysis (IPA) (QIAGEN Inc., https://www.qiagenbioinformatics.com/products/ingenuity-pathway-analysis) [28, 29]. Ingenuity pathway analysis of quantitative phosphoproteomic data identifies numerous signaling pathways associated with heat stress induced MET signaling (green = increased phosphorylation, red = decreased phosphorylation, grey = neutral, yellow = both increases and decreases).
